Biotin biosynthesis in Clostridium botulinum (strain Eklund 17B / Type B)

Class: Cofactor biosynthesis

Sub-pathway: biotin from 7,8-diaminononanoate
Step 1 of 2: ATP-dependent dethiobiotin synthetase BioD, gene bioD (CLL_A0722), UniProt B2TL74, EC 6.3.3.3
  (7R,8S)-7,8-diammoniononanoate + CO2 + ATP = (4R,5S)-dethiobiotin + ADP + phosphate + 3 H(+) [RHEA:15805]
  Cofactors: Mg(2+)
  Location: Cytoplasm
  Evidence for the pathway: by sequence model
Step 2 of 2: Biotin synthase, gene bioB (CLL_A0721), UniProt B2TL73, EC 2.8.1.6
  (4R,5S)-dethiobiotin + (sulfur carrier)-SH + 2 reduced [2Fe-2S]-[ferredoxin] + 2 S-adenosyl-L-methionine = (sulfur carrier)-H + biotin + 2 5'-deoxyadenosine + 2 L-methionine + 2 oxidized [2Fe-2S]-[ferredoxin] [RHEA:22060]
  Cofactors: [4Fe-4S] cluster, [2Fe-2S] cluster
  Function: Catalyzes the conversion of dethiobiotin (DTB) to biotin by the insertion of a sulfur atom into dethiobiotin via a radical-based mechanism.
  Evidence for the pathway: by sequence model
